growth factor binding
Organism: Homo sapiens
Source: GO Intercell, mainclass

Members (66):
A2M, BMPR2, CCN1, CCN2, CD36, COL1A1, COL1A2, COL2A1, COL3A1, COL6A1, CXCL13, EGFR, ENG, ERBB3, FGFBP1, FLT1, FURIN, GLG1, GPC1, HTRA1, IGF2R, IGFALS, IGFBP1, IGFBP2, IGFBP3, IGFBP4, IGFBP5, IGFBP6, IGFBP7, IGFBPL1, IL1RN, IL36RN, IL6ST, IL9R, INSR, ITGAV, ITGB3, ITGB4, KAZALD1, KIT, KL, LIFR, LRG1, LRP2, LTBP2, LTBP3, LTBP4, NOG, NRP1, NRROS
PCSK6, PDGFA, PDGFB, PXDN, RPS19, RPS2, S100A13, SRPX2, TGFB3, TGFBR3, THBS1, TSKU, TWSG1, VASN, WFIKKN1, WFIKKN2